Organism: Arabidopsis thaliana
EC: 3.2.1.21

## Function
Possesses beta-glucosidase activity toward 4-methyl-umbelliferyl-beta-D-glucoside in vitro. Possesses myrosinase activity toward indol-3-yl-methylglucosinolate (I3M) and 4-methoxy-indol-3-yl-methylglucosinolate (4MO-I3M) in vivo (PubMed:19095900). Component of an inducible preinvasion resistance mechanism that prevents penetration of the nonhost fungal species B.graminis and E.pisi (PubMed:16293760). Involved in indole glucosinolate (IGS) activation during pattern-triggered immunity (PTI). Functions as myrosinase for the breakdown of flg22-triggered IGS. Required for both callose deposition and glucosinolate activation during pathogen-triggered resistance (PubMed:19095898). During fungal attack, required for IGS activation that mediates broad-spectrum antifungal defense

## Reactions catalysed
Glucobrassicin + Water => Hydrogen Ion + β-D-Glucose + indolylmethyl glucosinolate aglycone

Enzyme or complex: Beta-glucosidase 26, peroxisomal (BGLU26, UniProt O64883)